OXCT1 (Homo sapiens): relations recorded in Recon X
The pairs below are inferred automatically from reactions and complexes. Any citations are for those, not for the pair itself.

OXCT1 catalyses a step that follows the step catalysed by ACAT1 [PMID 10964512, 11756565]; DLD [PMID 1542694, 8076640, 8751852, 10964512, 11756565, 30929736 and 1 more]; DLST [PMID 1542694, 8076640, 8751852, 10964512, 11756565, 30929736 and 1 more]; ENTPD1 [PMID 7592562, 10964512, 11756565]; ENTPD3 [PMID 7592562, 10964512, 11756565]; ENTPD8 [PMID 7592562, 10964512, 11756565]; FASN [PMID 4424886, 4441366, 5099217, 8329439, 10585886, 10964512 and 4 more]; FDFT1 [PMID 656447, 3190233, 7616245, 7814412, 10964512, 11756565]; GMPS [PMID 4073493, 10964512, 11756565]; HADH [PMID 10964512, 11756565, 17143551, 17143552]; HADHB [PMID 10964512, 11756565, 17143551, 17143552]; HMGCL [PMID 6016620, 8027038, 8440722, 8751852, 10964512, 11129331 and 1 more]; HSD17B10 [PMID 10964512, 11756565, 17143551, 17143552]; LDHA [PMID 4066712, 7814412, 10964512, 11756565]; LDHAL6B [PMID 4066712, 7814412, 10964512, 11756565]; LDHB [PMID 4066712, 7814412, 10964512, 11756565]; MMUT [PMID 1346616, 2567699, 6016620, 8751852, 8990001, 10964512 and 7 more]; OGDH [PMID 1542694, 8076640, 8751852, 10964512, 11756565, 30929736 and 1 more]; PDHX [PMID 1542694, 10964512, 11756565]; SCD [PMID 8076640, 9620315, 10964512, 11756565]; SCD5 [PMID 8076640, 9620315, 10964512, 11756565]; SDHA [PMID 6945861, 10964512, 11756565]; SDHB [PMID 6945861, 10964512, 11756565]; SDHC [PMID 6945861, 10964512, 11756565]; SDHD [PMID 6945861, 10964512, 11756565].
OXCT1 catalyses a step that follows the step catalysed by SLC25A10 [PMID 10964512, 11756565, 14598172]; SUCLA2 [PMID 9765291, 10964512, 11756565]; SUCLG1 [PMID 9765291, 10964512, 11756565]; SUCLG2 [PMID 9765291, 10964512, 11756565]; UROD [PMID 4424886, 4441366, 5099217, 8329439, 10585886, 10964512 and 2 more].
OXCT1 catalyses a step that precedes the step catalysed by ABCD1 [PMID 10964512, 11756565, 14598172]; ACAT1 [PMID 3709573, 6016620, 8751852, 10964512, 11756565, 17371050]; ALAS1 [PMID 2263504, 10964512, 11756565]; ALAS2 [PMID 2263504, 10964512, 11756565]; ENTPD1 [PMID 7592562, 10964512, 11756565]; ENTPD3 [PMID 7592562, 10964512, 11756565]; ENTPD8 [PMID 7592562, 10964512, 11756565]; FASN [PMID 4424886, 4441366, 5099217, 8329439, 10585886, 10964512 and 4 more]; FDFT1 [PMID 656447, 3190233, 7616245, 7814412, 10964512, 11756565]; GCAT [PMID 2263504, 10964512, 11756565]; GMPS [PMID 4073493, 10964512, 11756565]; HADH [PMID 10964512, 11756565, 17143551, 17143552]; HADHB [PMID 10964512, 11756565, 17143551, 17143552]; HMGCS2 [PMID 6016620, 7893153, 8751852, 10964512, 11479731, 11756565]; HSD17B10 [PMID 10964512, 11756565, 17143551, 17143552]; LDHA [PMID 4066712, 7814412, 10964512, 11756565]; LDHAL6B [PMID 4066712, 7814412, 10964512, 11756565]; LDHB [PMID 4066712, 7814412, 10964512, 11756565]; MMUT [PMID 8990001, 10964512, 11756565]; SCD [PMID 8076640, 9620315, 10964512, 11756565]; SCD5 [PMID 8076640, 9620315, 10964512, 11756565]; SDHA [PMID 6945861, 8682198, 8751852, 10964512, 11756565, 14249115 and 11 more]; SDHB [PMID 6945861, 8682198, 8751852, 10964512, 11756565, 14249115 and 11 more]; SDHC [PMID 6945861, 8682198, 8751852, 10964512, 11756565, 14249115 and 11 more]; SDHD [PMID 6945861, 8682198, 8751852, 10964512, 11756565, 14249115 and 11 more].
OXCT1 catalyses a step that precedes the step catalysed by SLC25A10 [PMID 10964512, 11756565, 14598172]; SUCLA2 [PMID 9765291, 10964512, 11756565]; SUCLG1 [PMID 9765291, 10964512, 11756565]; SUCLG2 [PMID 9765291, 10964512, 11756565]; UROD [PMID 4424886, 4441366, 5099217, 8329439, 10585886, 10964512 and 2 more].
OXCT1 controls consumption of acetoacetate [PMID 6016620, 10964512, 11756565]; acetoacetyl-CoA(4-) [PMID 10964512, 11756565]; succinate(2-) [PMID 10964512, 11756565]; succinyl-CoA(5-) [PMID 6016620, 8751852, 10964512, 11756565].
OXCT1 controls production of acetoacetate [PMID 10964512, 11756565]; acetoacetyl-CoA(4-) [PMID 6016620, 8751852, 10964512, 11756565]; succinate(2-) [PMID 6016620, 8751852, 10964512, 11756565]; succinyl-CoA(5-) [PMID 10964512, 11756565].